Curated chemical-gene interactions, Comparative Toxicogenomics Database
Organism: Homo sapiens

The compound results in decreased activity of protein:
- ABCC1 (PMID 15670588)

Interactions in context:
- the compound inhibits the reaction [IL1B protein results in increased secretion of CCL2 protein] (PMID 24134915)
- the compound inhibits the reaction [IL1B protein results in increased secretion of IL6 protein] (PMID 24134915)

Effects on cell and tissue processes:
- the compound inhibits the reaction [IL1B protein results in increased prostaglandin biosynthetic process], in Caco-2 Cells (PMID 24134915)

Compound: 5,7,3',4'-tetramethylluteolin (MeSH C103111)
